# CueR regulon

Organism: Tolumonas auensis DSM 9187
Source: RegPrecise 3
Regulator type: Transcription factor
Regulation mode: activator (repressor)
Size: 3 genes in 2 operons
Method: comparative genomics reconstruction; positions are relative to the first gene's start codon

Regulated operons:
- copZ. Site: ACCTTCCAATAGAGGGAAGGT at -56 (score 5.9). Genes: copZ (Tola_0588): Copper chaperone.
- copA-cueR. Site: ACCTTGCCATGATGTCAAGGC at -60 (score 5.3). Genes: copA (Tola_0589): Copper-translocating P-type ATPase (EC 3.6.3.4); cueR (Tola_0590): Copper-responsive transcriptional regulator, MerR family.

Biological process: Copper resistance
Effector: Copper ion, (Cu+)
Regulator family: MerR
Regulator locus tag: Tola_0590
Regulog: CueR - Psychromonadaceae/Aeromonadales
